Lipoprotein biosynthesis (signal peptide cleavage) in Azoarcus olearius

Class: Protein modification

Member: Lipoprotein signal peptidase, gene lspA (azo1204), UniProt A1K4R6, EC 3.4.23.36
  Release of signal peptides from bacterial membrane prolipoproteins. Hydrolyzes -Xaa-Yaa-Zaa-|-(S,diacylglyceryl)Cys-, in which Xaa is hydrophobic (preferably Leu), and Yaa (Ala or Ser) and Zaa (Gly or Ala) have small, neutral side chains.
  Location: Cell inner membrane; Multi-pass membrane protein
  Evidence for the pathway: by sequence model
